Possible Homo sapiens genes, matched automatically to the figure's text: LYST, CHRDL1, PTPRF

Caption: Flavonoid biosynthesis pathway highlighting the six major subclasses of flavonoids. Mutants are noted in parentheses under the enzyme abbreviation, with Arabidopsis mutants in italics and tomato mutants in bold italics. The flavonol biosynthesis branch is further detailed in the red box. General flavonoid structures are presented for the six subclasses of flavonoids. The chemical bonds and/or substituents highlighted in red indicate sites of structural variation within each subclass. Abbreviations: CHS, chalcone synthase; CHI, chalcone isomerase; FNS, flavone synthase; F3H, flavanone 3-hydroxylase; IFS, isoflavone synthase; DFR, dihydroflavonol 4-reductase; LAR, leucoanthocyanidin reductase; ANS/LDOX, anthocyanidin synthase/leucoanthocyanidin dioxygenase; OMT, O-methyltransferase; (RT), rhamnosyl transferase; UFGT, UDP-glucose flavonoid 3-O-glucotransferase; F3′5′H, flavonoid 3′5′-hydroxylase; F3′H, flavonoid 3′-hydroxylase; (FLS), flavonol synthase; OMT-1, O-methyltransferase-1.
Paper: RBOH-Dependent ROS Synthesis and ROS Scavenging by Plant Specialized Metabolites To Modulate Plant Development and Stress Responses. Jordan M. Chapman, et al. Chem Res Toxicol. ;32(3):370-396. PMC6857786, F5
Pathway figure: Flavonoid biosynthesis pathway highlighting the six major subclasses of flavonoids
